Curated chemical-gene interactions, Comparative Toxicogenomics Database
Organism: Cricetulus griseus

Effects on cell and tissue processes:
- the compound results in increased positive regulation of apoptotic DNA fragmentation, in CHO Cells (PMID 9727944)
- the compound affects regulation of glycolytic process, in CHO Cells (PMID 9727944)
- [the compound affects regulation of glycolytic process] which results in increased abundance of fructose-1,6-diphosphate, in CHO Cells (PMID 9727944)
- the compound affects regulation of phospholipid metabolic process, in CHO Cells (PMID 9727944)
- [the compound affects regulation of phospholipid metabolic process] which results in increased abundance of Cytidine Diphosphate Choline, in CHO Cells (PMID 9727944)

Compound: geranylgeraniol (MeSH C017338)
